MNXR194893: reaction in the MetaNetX namespace

Reaction: O-Phosphocholine-Rab1b-mantGppNHp (MNXM1137261) + LidA (MNXM1137262) = Enzyme-ligand complex (MNXM162296)
Not balanced or not checked.
Compounds:
- O-Phosphocholine-Rab1b-mantGppNHp (MNXM1137261; sabiorkM:31583)
- LidA (MNXM1137262; sabiorkM:31584)
- Enzyme-ligand complex (MNXM162296; sabiorkM:29030)

The same reaction in each source database:
- SABIO-RK 15451: O-Phosphocholine-Rab1b-mantGppNHp + LidA = Enzyme-ligand complex
